Organism: Nitratiruptor sp. (strain SB155-2)

Member: GTP 3',8-cyclase, gene moaA (NIS_1582), UniProt A6Q5D0, EC 4.1.99.22
  GTP + AH2 + S-adenosyl-L-methionine = (8S)-3',8-cyclo-7,8-dihydroguanosine 5'-triphosphate + 5'-deoxyadenosine + L-methionine + A + H(+) [RHEA:49576]
  Cofactors: [4Fe-4S] cluster
  Function: Catalyzes the cyclization of GTP to (8S)-3',8-cyclo-7,8-dihydroguanosine 5'-triphosphate.
  Evidence for the pathway: by sequence model

Pathway: molybdopterin biosynthesis (cofactor biosynthesis) in Nitratiruptor sp. (strain SB155-2).
